MNXR197934: reaction in the MetaNetX namespace

Reaction: 5-(2'-formylethyl)-4,6-dihydroxypicolinic acid + NADP(+) + H2O = 2 H(+) + 5-(2'-carboxyethyl)-4,6-dihydroxypicolinate + NADPH
Mass and charge balanced.
Compounds:
- 5-(2'-formylethyl)-4,6-dihydroxypicolinic acid (MNXM1369505; chebi:2010), C9H9NO5, charge 0, SMILES O=CCCC1=C(O)C=C(C(=O)O)NC1=O
- NADP(+) (MNXM5; chebi:58349), C21H25N7O17P3, charge -3, SMILES NC(=O)C1=CC=C[N+]([C@@H]2O[C@H](COP(=O)([O-])OP(=O)([O-])OC[C@H]3O[C@@H](N4C=NC5=C4N=CN=C5N)[C@H](OP(=O)([O-])[O-])[C@@H]3O)[C@@H](O)[C@H]2O)=C1
- H2O (WATER; mnx:WATER), H2O, charge 0, SMILES [H]O[H]
- H(+) (MNXM1; mnx:PROTON), H, charge 1, SMILES [H+]
- 5-(2'-carboxyethyl)-4,6-dihydroxypicolinate (MNXM737288; chebi:2009), C9H8NO6, charge -1, SMILES O=C(O)CCC1=C(O)C=C(C(=O)[O-])NC1=O
- NADPH (MNXM738702; chebi:57783), C21H26N7O17P3, charge -4, SMILES NC(=O)C1=CN([C@@H]2O[C@H](COP(=O)([O-])OP(=O)([O-])OC[C@H]3O[C@@H](N4C=NC5=C4N=CN=C5N)[C@H](OP(=O)([O-])[O-])[C@@H]3O)[C@@H](O)[C@H]2O)C=CC1
EC numbers: 1.2.1; 1.2.1.-

The same reaction in each source database:
- KEGG R04917: 5-(2'-Formylethyl)-4,6-dihydroxypicolinate + NADP+ + H2O <=> 5-(2'-Carboxyethyl)-4,6-dihydroxypicolinate + NADPH + H+
- MetaCyc RXN-22058: 5-(2'-formylethyl)-4,6-dihydroxypicolinate + NADP+ + H2O => 5-(2'-carboxyethyl)-4,6-dihydroxypicolinate + NADPH + 2 H+
